Nub1 (MGI:MGI:1889001)
Organism: Mus musculus
Type: Gene Ontology causal activity model

Annotated activities:
- Nub1 has no recorded molecular function [no data found: GO_REF:0000015]
- Nub1 acts causally upstream of or within proteasomal protein catabolic process [direct assay: PMID 26797281]
Other statements:
- Nub1 (located in Lewy body) [direct assay: PMID 26797281]
- Nub1 (located in nucleus) [direct assay: PMID 26797281]